Kinetic measurements of one enzymatic reaction
Solanum lycopersicum: prolycopene isomerase (EC 5.2.1.13), CRTISO (Q8S4R4). Source: Plant carotene cis-trans isomerase CRTISO: a new member of the FAD(RED)-dependent flavoproteins catalyzing non-redox reactions (PMID 21209101).
  - forward direction; cofactor FADH2; rate law Michaelis-Menten; recombinant; 37 °C; specific enz. activity 6.033e-08 ± 5.167e-09 mol s^-1 g^-1, Km(FADH2) 5.5e-07 M, concentration(unknown compound) 1e-06 M, concentration(FADH2) 2e-07 to 1e-05 M, concentration(Prolycopene) 5e-06 M
  - forward direction; cofactor 8-OCH3-FAD
  - forward direction; cofactor 1-deaza-FAD
  - forward direction; cofactor 8-Cl-FAD
  - forward direction; cofactor 8-Methylsulfonyl FAD

Reaction: Prolycopene <-> Lycopene (SABIO-RK)